mib1 (MIB E3 ubiquitin protein ligase 1)
Danio rerio, UbiBrowser, known E3 ligase substrates

E3 family: RING

Substrates (7):
- dla (deltaA): PMID 22199232
- dlb (deltaB): PMID 22199232
- dlc (deltaC): PMID 22199232
- dld (deltaD): PMID 22199232
- jag1a (jagged canonical Notch ligand 1a): PMID 22199232
- jag1b (jagged canonical Notch ligand 1b): PMID 22199232
- sting1 (stimulator of interferon response cGAMP interactor 1): PMID 30508673
